F10 (coagulation factor X)
Signalling relations curated in SPIKE. Organism: Homo sapiens.

- Member of: Va:Xa complex (prothrombinase) (complex)
- Upstream: F9 activates (+) F10. Extracted automatically from Kegg XML filespath:hsa04610
- Upstream: SERPINC1 inhibits (-) F10. Extracted automatically from Kegg XML filespath:hsa04610
- Upstream: HNF4A regulates (effect not stated) F10 by transcription regulation [Hung 2001, PMID 11159521] [Miao 1992, PMID 1313796]
- Downstream: F10 activates (+) F2. Extracted automatically from Kegg XML filespath:hsa04610
- Interacts with: PRKAB1 (IP) [PMID 16169070]; H1-2 (IP) [PMID 16169070]; MGST3 (IP) [PMID 16169070]